Complex: SMARCA3 - Annexin A2 - S100-A10 complex
Organism: Homo sapiens
Complex Portal accession: CPX-856
Also called: SMARCA3 - Annexin-2 - S100-A10 complex; SMARCA3 - Annexin II - S100-A10 complex; SMARCA3 - Annexin A2 - S100A10 complex; SMARCA3 - Annexin-2 - S100A10 complex; SMARCA3 - Annexin II - S100A10 complex; SMARCA3-p36-p11 complex
Assembly: Heterohexamer

A transcription factor complex that mediates neurogenic and behavioral responses to selective antidepressant serotonin-reuptake inhibitors. The core tetramer of annexin A2 - S100A10 (CPX-853) anchors the complex to the inner nuclear membrane while HLTF/SMARCA3 binds to promoter sequences. HLTF's DNA binding affinity is enhanced by the interaction with annexin A2 and S100-A10.

Properties: Pro-35 and Phe-37 of HLTF are essential for binding to the hydrophobic pocket of the core heterotetramer of annexin A2 and S100-A10. Leu-13 of annexin A2 is essential for the interaction with HLTF whereas Leu-8 and Leu-11 are essential for its interaction with S100-A10 and HLTF.

Gene Ontology: regulation of neurogenesis (GO:0050767); RNA polymerase II transcription regulatory region sequence-specific DNA binding (GO:0000977); nuclear matrix (GO:0016363); RNA polymerase II transcription factor complex (GO:0090575); mRNA transcription from RNA polymerase II promoter (GO:0042789); positive regulation of transcription from RNA polymerase II promoter (GO:0045944); plasma membrane (GO:0005886)

Components:
- ANXA2 (Annexin A2, UniProt P07355), 2 copies
- S100A10 (Protein S100-A10, UniProt P60903), 2 copies
- HLTF (DNA-dependent ATPase/E3 ubiquitin-protein ligase HLTF, UniProt Q14527), 2 copies

Disease: Cancer [MONDO:0004992]: elevated expression levels of annexin A2 and S100-A10 have been detected in a range of solid organ tumours.
PDB structures: 1bt6, 1a4p, 4hrh, 4hre, 4hrg
Evidence: biological system reconstruction evidence by experimental evidence from mixed species used in manual assertion (ECO:0005543)
References: PMID 9886297, PMID 3126079, PMID 11917092